Receptor: Kcnk10
Organism: Mus musculus
Protein name: Potassium channel subfamily K member 10

Ligands in cell-cell communication lists:
1. Arachidonic acid: listed by MEBOCOST; metabolite channel